Protein frlC (frlC, b4474, UniProt P45541)

Organism: Escherichia coli K-12 MG1655
EC: 5.1.3.41
General function: Carbohydrate transport and metabolism
Specific function: Not clear, may be involved in an isomerization step

Pathways
Fructoselysine and Psicoselysine Degradation (PW002049)

Reactions
Fructoselysine <=> 1-[(5-Amino-5-carboxypentyl)amino]-1-deoxyfructose

Metabolites
Fructoselysine

References
PMID 9278503, PMID 16738553, PMID 16397293, PMID 12147680